SB 3CT compound
Rattus norvegicus, Comparative Toxicogenomics Database, MeSH C429533

SB 3CT compound results in decreased activity of protein:
- Mmp2, Mmp9 (PMID 22496348)

Interactions in context:
- SB 3CT compound inhibits the reaction [sodium arsenite results in decreased expression of GFAP protein] (PMID 29228391)
- SB 3CT compound inhibits the reaction [Adenosine Triphosphate results in increased activity of MMP9 protein] (PMID 20195827)
- SB 3CT compound inhibits the reaction [methylmercuric chloride results in increased expression of MMP9 protein] (PMID 28526320)

Effects on cell and tissue processes:
- SB 3CT compound inhibits the reaction [methylmercuric chloride results in decreased actin filament polymerization], in Kidney, Cell Line (PMID 28526320)
- SB 3CT compound inhibits the reaction [sodium arsenite results in decreased astrocyte development], in Brain, Astrocytes (PMID 29228391)
- SB 3CT compound inhibits the reaction [methylmercuric chloride results in increased cell death], in Kidney, Cell Line (PMID 28526320)
- SB 3CT compound inhibits the reaction [sodium arsenite results in increased positive regulation of apoptotic process], in Brain, Astrocytes (PMID 29228391)
- SB 3CT compound inhibits the reaction [sodium arsenite results in increased positive regulation of blood-brain barrier permeability], in Blood-Brain Barrier (PMID 29228391)
